The Pore-forming Haemolysin E (HlyE) Family (TC 1.C.10)
=======================================================

Transporter Classification Database family. Class 1: Channels/Pores; subclass 1.C: Pore-Forming Toxins (Proteins and Peptides). 7 transport systems.

1.C.10.1.1  The alpha-PFT, Haemolysin E, HlyE or ClyA of 536 aas. A peptide derived from the putative transmembrane domain in the tail region of hemolysin E (aas 88-120) assembles in phospholipid membrane and exhibits lytic activity to human red blood cells (Yadav et al., 2009). Residues important for insertion and activity have been identified (Ludwig et al., 2010). An unusual assembly pathway has been proposed (see family description; Fahie et al. 2013). The pore can be blocked by PAMAM dendrimers (Mandal et al. 2016). The C-terminus directs pore formation and function (Sathyanarayana et al. 2016). Similar in structure to Cry6Aa (TC# 1.C.41.2.1) although sequence similarity could not be discerned (Dementiev et al. 2016 and unpublished results). The C-terminal domain is not directly involved in the pore structure, but is not a passive player in pore formation as it plays important roles in mediating the transition through intermediary steps leading to successful pore formation in a membrane (Sathyanarayana et al. 2016). Transmembrane oligomeric intermediates or "arcs" probably form stable proteolipidic complexes consisting of protein arcs with toroidal lipids lining the free edges (Desikan et al. 2017). High-resolution cryo-EM structures revealed that ClyA pore complexes can exist as oligomers of a tridecamer and a tetradecamer, at estimated resolutions of 3.2 Å and 4.3 Å, respectively. The 2.8 A cryo-EM structure of a dodecamer dramatically improves the existing structural model. Structural analysis indicates that protomers from distinct oligomers resemble each other, and neighboring protomers adopt a conserved interaction mode. A stabilized intermediate state of ClyA during the transition process from soluble monomers to pore complexes was identified. Even without the formation of mature pore complexes, ClyA can permeabilize membranes and allow leakage of particles less than ~400 Daltons. In addition, ClyA forms pore complexes in the presence of cholesterol within artificial liposomes (Peng et al. 2019). The mechanism of pore formation has been reviewed (Sathyanarayana et al. 2020). Maurya et al. 2022 described how to monitor the nanopore assembly of bacterial pore-forming toxin Cytolysin A (ClyA) on crowded lipid membranes with single-molecule photobleaching analysis. This and other pore forming toxins have been reviewed (Gupta et al. 2023). A cholesterol binding motif in the membrane-inserted helix of ClyA is present. Distinct binding pockets for cholesterol are formed by adjacent membrane-inserted helices as revealed in MD simulations. Cholesterol appears to play a dual role by stabilizing both the membrane-inserted protomer as well as oligomeric intermediates. Molecular dynamics simulations and kinetic modeling studies suggest that the membrane-inserted arcs oligomerize reversibly to form the predominant transmembrane oligomeric intermediates during pore formation (Sathyanarayana et al. 2021).
Example: HlyE or ClyA of E. coli [Bacteria]
Substrates: molecule
Protein: hlyE (P77335) - Hemolysin E, chromosomal - Escherichia coli (strain K12) - 2 TMS - Secreted / Single-pass membrane protein
Structures: 1QOY, 2WCD, 4PHO, 4PHQ, 6MRT, 6MRU, 6MRW
PMIDs: 11902713, 10027972, 8905232, 9278503, 16738553, 10383763, 14532000, 11006277, 11053378, 12057949, 12949101, 10660049
Pfam: PF06109

1.C.10.1.2  Eukaryotic ClyA homologue of 322 aas.
Example: ClyA homologue of Saprolegnia diclina [Stramenopiles]
Substrates: molecule
Protein: SDRG_17031 (T0PS78) - Uncharacterized protein - Saprolegnia diclina VS20 - 2 TMS

1.C.10.2.1  ClyA homologue of 316 aas
Example: ClyA homologue of Saprolegnia diclina [Stramenopiles]
Substrates: molecule
Protein: SDRG_11387 (T0RLN6) - Uncharacterized protein - Saprolegnia diclina VS20

1.C.10.2.2  Uncharacterized protein of 363 aas and 1 or 2 TMSs, N- and C-terminal.
Example: UP of Thraustotheca clavata
Substrates: molecule
Protein: OQR89906.1 - hypothetical protein THRCLA_22617 - Thraustotheca clavata - 1 TMS

1.C.10.2.3  Uncharacterized protein of 320 aas and 1 or 2 TMSs, possibly N- and C-terminal.
Example: UP of Saprolegnia diclina
Protein: XP_008608581.1 - hypothetical protein SDRG_04680 - Saprolegnia diclina VS20

1.C.10.3.1  Insect ClyA homology of 433 aas
Example: ClyA homologue of Nasonia vitripennis (Parasitic wasp) [Animals (Insects)]
Substrates: molecule
Protein: K7JEL9 - Uncharacterized protein - Nasonia vitripennis (Parasitic wasp) - 2 TMS

1.C.10.3.2  Insect ClyA homologue of 354 aas
Example: ClyA homologue of Drosophila ananassae (Fruit fly) [Animals]
Substrates: molecule
Protein: B3MQ48 - GF20374 - Drosophila ananassae (Fruit fly) - 1 TMS